Reaction: PMF (MNXM01) [side 1] + Ciceritol (MNXM16702) [side 1] = PMF (MNXM01) [side 2] + Ciceritol (MNXM16702) [side 2]
Mass and charge balanced. Transport between compartments.

The same reaction in each source database:
- ModelSEED: H+ [outside] + O-alpha-D-galactopyranosyl-(1->6)-O-alpha-D-galactopyranosyl-(1->2)-4-O-methyl-chiro-inositol [outside] = H+ [inside] + O-alpha-D-galactopyranosyl-(1->6)-O-alpha-D-galactopyranosyl-(1->2)-4-O-methyl-chiro-inositol [inside]

Names: TRANS-RXNAVI-26524.ce.brachyexp.CPD-8049_CPD-8049

Source identifiers: ModelSEED rxn29593
MetaNetX MNXR178879
